Pyridoxal 5'-phosphate biosynthesis in Bacillus thuringiensis (strain Al Hakam)

Class: Cofactor biosynthesis

Member: Pyridoxal 5'-phosphate synthase subunit PdxT, gene pdxT (BALH_0012), UniProt A0R890, EC 4.3.3.6, 3.5.1.2
  aldehydo-D-ribose 5-phosphate + D-glyceraldehyde 3-phosphate + L-glutamine = pyridoxal 5'-phosphate + L-glutamate + phosphate + 3 H2O + H(+) [RHEA:31507]
  L-glutamine + H2O = L-glutamate + NH4(+) [RHEA:15889]
  Evidence for the pathway: by sequence model
